Geniposidic acid (cpd08484) in ModelSEED biochemistry

formula C16H21O10, charge -1, mass 373.0; SMILES O=C([O-])C1=CO[C@@H](O[C@@H]2O[C@H](CO)[C@@H](O)[C@H](O)[C@H]2O)[C@@H]2C(CO)=CC[C@H]12; InChIKey ZJDOESGVOWAULF-OGJQONSISA-M

KEGG C11673

Formed in:
- 10-Deoxygeniposidic acid => Geniposidic acid (rxn04128)
Consumed in:
- Geniposidic acid <=> Asperuloside (rxn04129)